NAD+ dependent 15-hydroxyprostaglandin dehydrogenase (UniProt Q309F3, BMDBP00528)

Organism: Bos taurus
Type: enzyme
General function: Lipid transport and metabolism

Associated metabolites:
Prostaglandin E2; NADH